Ortholog: V/A-type H+/Na+-transporting ATPase subunit G/H
KEGG ortholog K02107
Symbol: ATPVG, ahaH, atpH

## Pathways
* Oxidative phosphorylation (map00190)
* Metabolic pathways (map01100)

## Modules
* V/A-type ATPase, prokaryotes (M00159)

## Cross-references
* COG: COG2811
* TC: 3.A.2.2 3.A.2.3

## References
* McMillan DG et al. A1Ao-ATP synthase of Methanobrevibacter ruminantium couples sodium ions for ATP synthesis under physiological conditions. J Biol Chem 286:39882-92 (2011) PMID:21953465
* Lolkema JS et al. Subunit composition, structure, and distribution of bacterial V-type ATPases. J Bioenerg Biomembr 35:323-35 (2003) PMID:14635778
